RHEA:19585: 3alpha-hydroxycholanate dehydrogenase (NAD(+))

Enzyme classification: EC 1.1.1.52, 3alpha-hydroxycholanate dehydrogenase (NAD(+))
Equation: lithocholate + NAD(+) = 3-oxo-5beta-cholan-24-oate + NADH + H(+)
Left side:
- lithocholate: CHEBI:29744; formula C24H39O3, charge -1; SMILES C[C@H](CCC(=O)[O-])[C@H]1CC[C@H]2[C@@H]3CC[C@@H]4C[C@H](O)CC[C@]4(C)[C@H]3CC[C@]12C
- NAD(+) [NAD(1−)]: CHEBI:57540; formula C21H26N7O14P2, charge -1; SMILES NC(=O)c1ccc[n+]([C@@H]2O[C@H](COP(=O)([O-])OP(=O)([O-])OC[C@H]3O[C@@H](n4cnc5c(N)ncnc54)[C@H](O)[C@@H]3O)[C@@H](O)[C@H]2O)c1
Right side:
- 3-oxo-5beta-cholan-24-oate [3-oxo-5β-cholanate]: CHEBI:11867; formula C24H37O3, charge -1; SMILES C[C@H](CCC(=O)[O-])[C@H]1CC[C@H]2[C@@H]3CC[C@@H]4CC(=O)CC[C@]4(C)[C@H]3CC[C@]12C
- NADH [NADH(2−)]: CHEBI:57945; formula C21H27N7O14P2, charge -2; SMILES NC(=O)C1=CN([C@@H]2O[C@H](COP(=O)([O-])OP(=O)([O-])OC[C@H]3O[C@@H](n4cnc5c(N)ncnc54)[C@H](O)[C@@H]3O)[C@@H](O)[C@H]2O)C=CC1
- H(+) [hydron]: CHEBI:15378; formula H, charge 1; SMILES [H+]
Reaction SMILES (left to right): [H][C@]12CC[C@]3([H])[C@]([H])(CC[C@@]4(C)[C@@]3([H])CC[C@]4([H])[C@H](C)CCC(=O)[O-])[C@@]1(C)CC[C@@H](O)C2.NC(=O)C1=CC=C[N+]([C@@H]2O[C@H](COP(=O)([O-])OP(=O)([O-])OC[C@H]3O[C@@H](N4C=NC5=C4N=CN=C5N)[C@H](O)[C@@H]3O)[C@@H](O)[C@H]2O)=C1>>[H][C@]12CC[C@]3([H])[C@]([H])(CC[C@@]4(C)[C@@]3([H])CC[C@]4([H])[C@H](C)CCC(=O)[O-])[C@@]1(C)CCC(=O)C2.NC(=O)C1=CN([C@@H]2O[C@H](COP(=O)([O-])OP(=O)([O-])OC[C@H]3O[C@@H](N4C=NC5=C4N=CN=C5N)[C@H](O)[C@@H]3O)[C@@H](O)[C@H]2O)C=CC1.[H+]
Status: approved, chemically balanced.
Gene Ontology function: GO:0047043 3-alpha-hydroxycholanate dehydrogenase activity
Cross-references: MetaCyc 1.1.1.52-RXN; KEGG R04139
Specific form of: A + NADH + H(+) = AH2 + NAD(+) (RHEA:11356)

Enzymes curated in Swiss-Prot (1 proteins, 1 organisms):
- Eggerthella lenta (strain ATCC 25559 / DSM 2243 / CCUG 17323 / JCM 9979 / KCTC 3265 / NCTC 11813 / VPI 0255 / 1899 B) (Eubacterium lentum): Elen_0690, 3alpha-hydroxysteroid dehydrogenase (C8WMP0; physiological direction left-to-right; experimental; PMID:26192599)

Literature: PMID:26192599
